Curated chemical-gene interactions, Comparative Toxicogenomics Database
Organism: Gallus gallus

Interactions in context:
- the compound inhibits the reaction [[6-fluorotestosterone co-treated with Norgestrel] binds to and results in increased activity of AR protein] (PMID 33049310)

Compound: triphenyltin chloride (MeSH C012594)
